Caption: PI3K/Akt signaling pathway regulates platelets and affects AS. ↑ represents activation, and ⊥ represents inhibition.
Paper: TCM Regulates PI3K/Akt Signal Pathway to Intervene Atherosclerotic Cardiovascular Disease. Jiali Liu, et al. Evid Based Complement Alternat Med. 2021;2021:4854755. PMC8702326, F3
Pathway figure: TCM Regulates PI3K/Akt Signal Pathway to Intervene Atherosclerotic Cardiovascular Disease
